SNAPC5 (small nuclear RNA activating complex, polypeptide 5, 19kDa)
Signalling relations curated in SPIKE. Organism: Homo sapiens.

Member of: SNAPc (complex)
Interacts with: BRCC3 (IP) [PMID 16189514]; NMI (IP) [PMID 16189514]; BATF (IP) [PMID 16189514]; NOL4 (IP) [PMID 16189514]